A compound

[Properties]
* Formula: C15H16O4
* Exact mass: 260.1049
* Mol weight: 260.28

[Reactions]
* 2,2-Bis(4-hydroxyphenyl)-1-propanol + NADH + H+ + Oxygen <=> this compound + NAD+ + H2O (R06888, EC 1.14.-.-)
* this compound <=> 4-Hydroxyphenacyl alcohol + 4-Hydroxybenzoate (R06889, EC 1.13.-.-)

[Pathways]
* Bisphenol degradation (map00363)
* Microbial metabolism in diverse environments (map01120)

This compound is 2,3-Bis(4-hydroxyphenyl)-1,2-propanediol.
KEGG compound C13634

[Cross-references]
* CAS: 139755-03-6
* PubChem: 586250
* ChEBI: 19304
* J-GLOBAL: J1.321.974E
